Organism: Homo sapiens

Regulation collected from pathway and interaction resources:
PLK1 (Serine/threonine-protein kinase PLK1) acts on [this gene product] [HPRD, PhosphoPoint; PMID 11205743]
Signalling regulators without a cited paper, each inhibits [this gene product]: SNCA [Wang]
AR (Androgen receptor) regulates transcription of [this gene product] [HTRIdb; PMID 20610535]
FOXP3 (Forkhead box protein P3) regulates transcription of [this gene product] [HTRIdb; PMID 20554955]
Small molecules without a cited paper, each acts on [this gene product]: 11556711, 25183872, 387447 [CancerDrugsDB]
Binding partners, no direction known: HSPB1 [Lit-BM-17, Wang; PMID 25277244]; POMP [HINT, IntAct, Lit-BM-17, SPIKE, Wang; PMID 17948026, 33961781, 35271311, 38600324, 17189198]; PSMA1 [HINT, HPRD, IntAct, Lit-BM-17, Macrophage, SPIKE, Wang; PMID 14733938, 17506986, 17948026, 25599644, 29568061, 33961781, 35858375, 12376572, 26186194, 9419215, 17145710]; PSMA2 [HINT, Lit-BM-17, Macrophage, SPIKE, Wang; PMID 12376572, 15887188, 17948026, 33961781, 35271311, 35858375, 19193609, 9419215, 17145710]; PSMA3 [HINT, Macrophage, Wang; PMID 25599644, 33961781, 35858375, 9419215]; PSMA4 [HINT, Macrophage, Wang; PMID 25599644, 26133119, 27342858, 27428775, 27493187, 27791164, 28292943, 28541292, 29167449, 29636472, 30479383, 31283222, 31292253, 31473102, 32134919, 32783951, 33961781, 34045234, 34228444, 34548400, 34702852, 34711951, 35264557, 35271311, 35477760, 35858375, 38097652, 38600324, 9419215]; PSMA5 [HINT, Macrophage, Wang; PMID 33961781, 35271311, 35858375, 9419215]; PSMA6 [HINT, Macrophage, Wang; PMID 17948026, 33961781, 35271311, 35858375, 9419215]; PSMA7 [HINT, Macrophage, Wang; PMID 17948026, 25599644, 26133119, 27342858, 27428775, 27493187, 27791164, 28292943, 28541292, 29167449, 29636472, 30479383, 31283222, 31292253, 31473102, 32134919, 32783951, 33961781, 34045234, 34228444, 34548400, 34702852, 34711951, 35264557, 35271311, 35477760, 35858375, 38097652, 38600324, 9419215]; PSMB1 [HINT, IntAct, Macrophage, SPIKE, Wang; PMID 17948026, 33961781, 35271311, 35858375, 9419215]; PSMB3 [HINT, HPRD, IntAct, Lit-BM-17, Macrophage, SPIKE, Wang; PMID 14733938, 17506986, 17948026, 25599644, 26133119, 27342858, 27428775, 27493187, 27791164, 28292943, 28541292, 29167449, 29636472, 30479383, 31283222, 31292253, 31473102, 32134919, 32783951, 33961781, 34045234, 34228444, 34548400, 34702852, 34711951, 35264557, 35271311, 35477760, 35858375, 38097652, 38600324, 9419215, 17145710]; PSMB4 [HINT, Macrophage, Wang; PMID 33961781, 35271311, 35858375, 9419215]; PSMB5 [HINT, IntAct, Lit-BM-17, Macrophage, SPIKE, Wang; PMID 14733938, 17948026, 25599644, 26133119, 27342858, 27428775, 27493187, 27791164, 28292943, 28541292, 29636472, 30479383, 31292253, 31473102, 32134919, 32783951, 33961781, 34548400, 34702852, 34711951, 35264557, 35477760, 35858375, 38097652, 38600324, 9419215, 17145710]; PSMB6 [HINT, Macrophage, Wang; PMID 33961781, 35858375, 9419215]; PSMB7 [HINT, Macrophage, Wang; PMID 20723761, 33961781, 35858375, 38600324, 9419215]; PSMB8 [HINT, Macrophage, Wang; PMID 29167449, 31283222, 34045234, 34228444, 9419215]; PSMB9 [HINT, Wang; PMID 30833792, 33961781]; PSMC1 [HINT, Macrophage, Wang; PMID 35271311, 35858375, 9620878, 9741626]; PSMC2 [HINT, Macrophage, Wang; PMID 35271311, 35858375, 9620878, 9741626]; PSMC3 [HINT, Macrophage, Wang; PMID 35271311, 35858375, 9620878, 9741626]; PSMC4 [HINT, Macrophage, Wang; PMID 35271311, 35858375, 9620878, 9741626]; PSMC5 [HINT, Macrophage, Wang; PMID 35271311, 35858375, 9620878, 9741626]; PSMC6 [HINT, Macrophage, Wang; PMID 27342858, 35271311, 35858375, 9620878, 9741626]; PSMD1 [HINT, Macrophage, Wang; PMID 35271311, 35858375, 9620878, 9741626]; PSMD11 [HINT, Macrophage, Wang; PMID 33961781, 35271311, 35858375, 9620878, 9741626]; PSMD12 [HINT, Wang; PMID 35271311, 35858375]; PSMD13 [HINT, Macrophage, Wang; PMID 35271311, 35858375, 9620878, 9741626]; PSMD2 [HINT, Macrophage, Wang; PMID 35271311, 35858375, 15653075, 9620878, 9741626]; PSMD3 [Macrophage, Wang; PMID 9620878, 9741626]; PSMD4 [HINT, Macrophage, Wang; PMID 35271311, 35858375, 9620878, 9741626]
Binding partners, no direction known: PSMD5 [Macrophage, Wang; PMID 9620878, 9741626]; PSMD6 [HINT, Macrophage, Wang; PMID 35271311, 35858375, 9620878, 9741626]; PSMD7 [Macrophage, Wang; PMID 9620878, 9741626]; PSMD8 [Macrophage, Wang; PMID 9620878, 9741626]; PSME1 [HINT, Macrophage, Wang; PMID 33961781, 35271311, 35858375, 15653075]; PSME2 [HINT, Macrophage, Wang; PMID 33961781, 35858375, 15653075]; PSME4 [HINT, Wang; PMID 33961781, 35271311, 35858375]; UCHL5 [HINT, Wang; PMID 18922472, 19490896, 35271311]

Intercellular roles and location: intracellular, receptor

Target: PSMB2
Identifier: P49721
Protein name: Proteasome subunit beta type-2